Reaction: an (E)-omega-(methylsulfanyl)alkanal oxime (MNXM163307) + glutathione (MNXM490899) + a reduced flavin (MNXM728238) + O2 (MNXM735438) = an oxidized flavin (MNXM729100) + a (Z)-1-(glutathion-S-yl)-N-hydroxy-omega-(methylsulfanyl)alkan-1-imine (MNXM730805) + 2 H2O (WATER)
Not balanced or not checked.
Compounds:
- an (E)-omega-(methylsulfanyl)alkanal oxime (MNXM163307; metacycM:CPD-19472), C4H9NOS*, charge 0, SMILES CS[*]CC/C=N/O
- glutathione (MNXM490899; chebi:57925), C10H16N3O6S, charge -1, SMILES [NH3+][C@@H](CCC(=O)N[C@@H](CS)C(=O)NCC(=O)[O-])C(=O)[O-]
- a reduced flavin (MNXM728238; chebi:62787), C12H11N4O2*, charge 0, SMILES [*]N1C2=CC(C)=C(C)C=C2NC2=C1NC(=O)NC2=O
- O2 (MNXM735438; chebi:15379), O2, charge 0, SMILES O=O
- an oxidized flavin (MNXM729100; chebi:60531), C12H8N4O2*, charge -1, SMILES [*]N1C2=CC(C)=C(C)C=C2N=C2C(=O)[N-]C(=O)N=C21
- a (Z)-1-(glutathion-S-yl)-N-hydroxy-omega-(methylsulfanyl)alkan-1-imine (MNXM730805; metacycM:CPD-19474), C14H23N4O7S2*, charge -1, SMILES CS[*]CC/C(=N/O)SC[C@H](NC(=O)CC[C@H]([NH3+])C(=O)[O-])C(=O)NCC(=O)[O-]
- H2O (WATER; mnx:WATER), H2O, charge 0, SMILES [H]O[H]

The same reaction in each source database:
- MetaCyc: an (E)-omega-(methylsulfanyl)alkanal oxime + dioxygen + a reduced [NADPH-hemoprotein reductase] + glutathione => a (Z)-1-(glutathion-S-yl)-N-hydroxy-omega-(methylsulfanyl)alkan-1-imine + 2 H2O + an oxidized [NADPH-hemoprotein reductase]

Names: (methylsulfanyl)alkanaldoxime N-monooxygenase
EC numbers: 1.14.14.43 ((methylsulfanyl)alkanaldoxime N-monooxygenase)
Source identifiers: MetaCyc RXN-18171
MetaNetX MNXR121463
